Text mining of the figure suggests these Homo sapiens genes: GRB2, STAT1, CYLD, NFATC1, IFNE, TGFB2, FHL2, GAB2, TEK, CTSK, BLNK, SYK, MITF, 100187907, IRF9

Caption: —Positively selected genes and parallel genes involved in the osteoclast differentiation pathway (ko04380). Genes with positively selected sites, parallel sites, and both are shown with pink, blue, and gray rectangles, respectively. Foreground branches tested for PSGs and pairwise compared branches tested for parallel genes are shown above and below the rectangles with red and blue typeface, respectively. Yellow rectangles indicate signaling pathways involved in this pathway, the number of PSGs, parallel genes, and genes with both positively selected sites and parallel sites are shown in red, blue, and black, respectively. For convenience, CF, FM, CL, and WH standing for CF bats, FM bats, click bats, and echolocating toothed whales, respectively, are shown in this figure.
Paper: Evolutionary Basis of High-Frequency Hearing in the Cochleae of Echolocators Revealed by Comparative Genomics. Hui Wang, et al. Genome Biol Evol. 2020 Jan;12(1):3740-3753. PMC7145703, F4
Pathway figure: Evolutionary Basis of High-Frequency Hearing in the Cochleae of Echolocators Revealed by Comparative Genomics
